Organism: Gemmatimonas aurantiaca (strain DSM 14586 / JCM 11422 / NBRC 100505 / T-27)

Sub-pathway: AMP from ADP
Step 1 of 1: Adenylate kinase, gene adk (GAU_0894), UniProt C1A6S6, EC 2.7.4.3
  AMP + ATP = 2 ADP [RHEA:12973]
  Location: Cytoplasm
  Function: Catalyzes the reversible transfer of the terminal phosphate group between ATP and AMP. Plays an important role in cellular energy homeostasis and in adenine nucleotide metabolism.
  Evidence for the pathway: by sequence model

Pathway: AMP biosynthesis via salvage pathway (purine metabolism) in Gemmatimonas aurantiaca (strain DSM 14586 / JCM 11422 / NBRC 100505 / T-27).
